Regulon: BCR1 regulon
Organism: Candida parapsilosis CDC317
Source: YEASTRACT+ (part 1 of 2)
Targets: 3417 genes: 0 with DNA binding evidence, 3417 with expression evidence, 0 with both
Sign: positive means that the factor raises the gene's expression
Systematic name: CPAR2_205990

RT-PCR - wt vs TF mutant (indirect evidence; PMID 17586721). Strain CDC317. Condition: Biofilm growth (SD medium, 48h, 37.C). Genes positively regulated (1):
RBT1

RT-PCR - wt vs TF mutant (indirect evidence; PMID 22145027). Strain CDC317. Condition: Biofilm growth (SD medium, 50 mM glucose, 10% FBS, 37.C, 5h). Genes positively regulated (3):
CSA1, CPAR2_402900, RBT51

RNA-seq - wt vs TF mutant (indirect evidence; PMID 25233198). Strain CDC317. Condition: Biofilm growth (SD medium, 50 mM glucose, 37.C). Genes negatively regulated (10):
CPAR2_104640, CPAR2_107020, CPAR2_108240, CPAR2_203210, CPAR2_300600, CPAR2_303040, CPAR2_601610, CPAR2_603060, CPAR2_801280, CPAR2_801770

RNA-seq - wt vs TF mutant (indirect evidence; PMID 25233198). Strain CDC317. Condition: Biofilm growth (SD medium, 50 mM glucose, 37.C). Genes positively regulated (3):
CPAR2_203890, CPAR2_702590, CPAR2_703560

Microarray analysis - wt vs TF mutant (indirect evidence; PMID 22145027). Strain CDC317. Condition: Biofilm growth (SD medium, 50 mM glucose, 10% FBS, 37.C, 5h). Genes positively regulated (65):
ACB1, ADH1, AOX2, BCR1, CFL5, COF1, COX15, CPAR2_101740, CPAR2_104970, CPAR2_105520, CPAR2_108280, CPAR2_108430, CPAR2_200580, CPAR2_200970, CPAR2_204270, CPAR2_205310, CPAR2_206620, CPAR2_207480, CPAR2_207810, CPAR2_207860, CPAR2_208020, CPAR2_208430, CPAR2_208580, CPAR2_208900, CPAR2_210760,
CPAR2_211380, CPAR2_214080, CSA1, CPAR2_302960, CPAR2_402130, CPAR2_402900, RBT51, CPAR2_603450, CPAR2_700670, CPAR2_702700, CPAR2_702710, CPAR2_702880, CPAR2_703760, CPAR2_800060, CPAR2_805160, CPAR2_805770, CPAR2_806530, CPAR2_806800, CPAR2_807390, CPR-C1, ECM331, FET3, FRP1, FTR1, GAD1,
GAP2, GAT1, GDH3, GLK1, KAR2, LEU4, PDC11, PDI1, PGI1, PTR2, SADH, SCR2, SMF12, SOU2, TPO3

Microarray analysis - wt vs TF mutant (indirect evidence; PMID 22145027). Strain CDC317. Condition: Biofilm growth (SD medium, 50 mM glucose, 10% FBS, 37.C, 5h). Genes negatively regulated (230):
AIP2, APC1, APE3, ARG1, ARG8, ARO1, ARO2, ARO3, ARO4, ASN1, ATF1, BAT21, BAT22, BUD16, BUL1, CAT8, CDC60, CDR1, CEK1, CHA1, CPA1, CPA2, CPAR2_100330, CPAR2_100350, CPAR2_100880,
CPAR2_101270, CPAR2_101440, CPAR2_101510, CPAR2_101870, CPAR2_102200, CPAR2_102630, CPAR2_102730, CPAR2_102760, CPAR2_103490, CPAR2_103650, CPAR2_104180, CPAR2_104930, CPAR2_105370, CPAR2_105990, CPAR2_106970, CPAR2_107980, CPAR2_107990, CPAR2_108880, CPAR2_109620, CPAR2_200010, CPAR2_200160, CPAR2_200890, CPAR2_201160, CPAR2_201920, CPAR2_202870,
CPAR2_202880, CPAR2_203610, CPAR2_203710, CPAR2_204310, CPAR2_204420, CPAR2_205440, CPAR2_205920, CPAR2_206830, CPAR2_206980, CPAR2_207300, CPAR2_207540, CPAR2_207770, CPAR2_208050, CPAR2_208110, CPAR2_208140, CPAR2_209010, CPAR2_210750, CPAR2_212730, CPAR2_212740, CPAR2_300190, CPAR2_300380, CPAR2_300660, CPAR2_301010, CPAR2_301990, CPAR2_302540,
CPAR2_303100, CPAR2_303810, CPAR2_303850, CPAR2_403190, CPAR2_403880, CPAR2_403910, CPAR2_404070, CPAR2_404750, CPAR2_405280, CPAR2_406020, CPAR2_406090, CPAR2_406250, CPAR2_407120, CPAR2_407140, CPAR2_407230, CPAR2_407240, CPAR2_500530, CPAR2_501210, CPAR2_502060, CPAR2_502080, CPAR2_503070, CPAR2_600030, CPAR2_600300, CPAR2_600460, CPAR2_600590,
CPAR2_600600, CPAR2_600620, CPAR2_601580, MDR1B, CPAR2_603800, CPAR2_700340, CPAR2_700600, CPAR2_700850, CPAR2_700920, CPAR2_701490, CPAR2_701500, CPAR2_701590, CPAR2_701670, CPAR2_701890, CPAR2_702200, CPAR2_702640, CPAR2_703250, CPAR2_703320, CPAR2_703330, CPAR2_703450, CPAR2_703770, CPAR2_703780, CPAR2_704130, CPAR2_704280, CPAR2_800030,
CPAR2_800040, CPAR2_800160, CPAR2_800560, CPAR2_801370, CPAR2_801480, CPAR2_801610, CPAR2_802400, CPAR2_804990, CPAR2_805140, CPAR2_806420, CPAR2_806880, CPAR2_807740, CPAR2_807810, CPAR2_808350, CPAR2_808360, CPAR2_808370, CPH1, CPR-C2, CUP9, DAC1, DAG7, DBF2, DED81, ECM42, FAV1,
FAV2, FAV3, FCY23, FUN31, GAL1, GAL10, GAL102, GAL7, GCD11, GCD7, GCN3, GCN4, GCV1, GCV2, GLC7, GLN4, HAM1, HGC1, HGT10, HIP1, HIS1, HIS3, HIS4, HIS5, HIS7,
HOM2, HOM3, ICL1, ILS1, ILV1, ILV2, ILV3, ILV6, LAG1, LEU42, LPG20, LYS1, LYS2, MBF1, MES1, MIS12, MLS1, MLT1, MUP1, NAG4, NAR1, NCE103, PCL1, PCL5, PGA23,
PGA30, PGA62, PHO15, PMA1, PRO1, REI1, RHD3, ROD1, RPO21, RTA3, SAP7, SCH9, SER1, SER33, SFC1, SUP35, THR1, TNA1, TPT1, TRP2, TRP3, TRP4, TRP5, TYS1, VAS1,
VID27, WSC1, XOG1, YWP1, ZWF1

RNA-seq analysis - WT vs TF Deletion (indirect evidence; PMID 25233198). Strain CLIB214. Condition: Grown in SD medium with 50 mM glucose at 37 ºC to and A600 of 1. Transcription factor gene deletion. Genes negatively regulated (1683):
18S-rRNA, 5.8S-rRNA, AAC1, ADH1, AOX2, ARG1, ARG5,6, ARG8, ARO2, BAT21, CEK1, COX4, CPA1, CPAR2_100040, CPAR2_100050, CPAR2_100060, CPAR2_100070, CPAR2_100090, CPAR2_100140, CPAR2_100170, CPAR2_100180, CPAR2_100190, CPAR2_100210, CPAR2_100240, CPAR2_100250,
CPAR2_100260, CPAR2_100320, CPAR2_100350, CPAR2_100380, CPAR2_100390, CPAR2_100400, CPAR2_100440, CPAR2_100450, CPAR2_100565, CPAR2_100570, CPAR2_100580, CPAR2_100600, CPAR2_100610, CPAR2_100620, CPAR2_100640, CPAR2_100660, CPAR2_100700, CPAR2_100720, CPAR2_100750, CPAR2_100770, CPAR2_100780, CPAR2_100830, CPAR2_100890, CPAR2_100900.1, CPAR2_100920,
CPAR2_100930, CPAR2_100980, CPAR2_101000, CPAR2_101030, CPAR2_101070, CPAR2_101080, CPAR2_101110, CPAR2_101160, CPAR2_101180, CPAR2_101210, CPAR2_101260, CPAR2_101330, CPAR2_101340, CPAR2_101390, CPAR2_101410, CPAR2_101470, CPAR2_101590, CPAR2_101670, CPAR2_101750, CPAR2_101870, CPAR2_101900, CPAR2_101930, CPAR2_101960, CPAR2_101970, CPAR2_101980,
CPAR2_102010, CPAR2_102080, CPAR2_102100, CPAR2_102110, CPAR2_102120, CPAR2_102130, CPAR2_102160, CPAR2_102170, CPAR2_102260, CPAR2_102280, CPAR2_102310, CPAR2_102330, CPAR2_102340, CPAR2_102440, CPAR2_102450, CPAR2_102500, CPAR2_102520, CPAR2_102590, CPAR2_102600, SAP9, CPAR2_102620, CPAR2_102630, CPAR2_102640, CPAR2_102660, CPAR2_102710,
CPAR2_102750, CPAR2_102770, CPAR2_102810, CPAR2_102830, CPAR2_102840, CPAR2_102860, CPAR2_102970, CPAR2_103040, CPAR2_103090, CPAR2_103110, CPAR2_103120, CPAR2_103190, CPAR2_103220, CPAR2_103280, CPAR2_103320, CPAR2_103400, CPAR2_103450, CPAR2_103470, CPAR2_103480, CPAR2_103490, CPAR2_103500, CPAR2_103530, CPAR2_103560, CPAR2_103650, HAC1,
CPAR2_103750, CPAR2_103800, CPAR2_103820, CPAR2_103850, CPAR2_103860, CPAR2_103890, CPAR2_103900, CPAR2_103970, CPAR2_104030, CPAR2_104110, CPAR2_104120, CPAR2_104200, CPAR2_104270, CPAR2_104300, CPAR2_104320, CPAR2_104400, CPAR2_104410, CPAR2_104510, CPAR2_104540, CPAR2_104560, CPAR2_104600, CPAR2_104650, CPAR2_104700, CPAR2_104710, CPAR2_104730,
CPAR2_104740, CPAR2_104750, CPAR2_104840, CPAR2_104870, CPAR2_104890, CPAR2_104940, CPAR2_104960, CPAR2_104970, CPAR2_104980, CPAR2_105020, CPAR2_105030, CPAR2_105080, CPAR2_105090, CPAR2_105190, CPAR2_105220, CPAR2_105250, CPAR2_105280, CPAR2_105330, CPAR2_105360, CPAR2_105370, CPAR2_105410, CPAR2_105460, ERG3, CPAR2_105570, CPAR2_105600,
CPAR2_105610, CPAR2_105660, CPAR2_105670, CPAR2_105700, CPAR2_105780, CPAR2_105790, CPAR2_105810, CPAR2_105820, CPAR2_105870, CPAR2_105880, CPAR2_105900, CPAR2_105940, CPAR2_105960, CPAR2_105970, CPAR2_105980, CPAR2_106030, CPAR2_106080, CPAR2_106120, CPAR2_106150, CPAR2_106190, CPAR2_106210, CPAR2_106220, CPAR2_106240, CPAR2_106250, CPAR2_106280,
CPAR2_106290, CPAR2_106300, CPAR2_106350, CPAR2_106360, CPAR2_106440, CPAR2_106460, CPAR2_106480, CPAR2_106580, CPAR2_106620, CPAR2_106650, CPAR2_106730, CPAR2_106830, CPAR2_106910, SSA2, CPAR2_106980, CPAR2_107040, CPAR2_107060, CPAR2_107090, CPAR2_107100, CPAR2_107120, CPAR2_107150, CPAR2_107180, CPAR2_107190, CPAR2_107200, CPAR2_107230,
CPAR2_107300, CPAR2_107350, CPAR2_107400, CPAR2_107430, CPAR2_107470, CPAR2_107480, CPAR2_107540, CPAR2_107550, CPAR2_107570, CPAR2_107580, CPAR2_107590, CPAR2_107600, CPAR2_107650, CPAR2_107670, CPAR2_107730, CPAR2_107760, CPAR2_107820, CPAR2_107830, CPAR2_107870, CPAR2_107920, CPAR2_107940, CPAR2_107950, CPAR2_107960, CPAR2_108130, CPAR2_108260,
CPAR2_108290, CPAR2_108420, CPAR2_108440, CPAR2_108460, CPAR2_108530, CPAR2_108580, CPAR2_108620, CPAR2_108630, CPAR2_108670, CPAR2_108720, CPAR2_108770, CPAR2_108915, CPAR2_108950, CPAR2_109000, CPAR2_109010, CPAR2_109030, CPAR2_109060, CPAR2_109120, CPAR2_109130, CPAR2_109140, CPAR2_109170, CPAR2_109190, CPAR2_109210, CPAR2_109250, CPAR2_109260,
CPAR2_109290, CPAR2_109340, CPAR2_109350, CPAR2_109430, CPAR2_109520, CPAR2_109530, CPAR2_109545, CPAR2_109610, CPAR2_109620, CPAR2_109700, CPAR2_109720, CPAR2_109880, CPAR2_109890, CPAR2_109900, CPAR2_109940, CPAR2_110030, CPAR2_110070, CPAR2_110080, CPAR2_110090, CPAR2_110120, CPAR2_110160, CPAR2_110170, CPAR2_110250, CPAR2_110290, CPAR2_110310,
CPAR2_110320, CPAR2_110430, CPAR2_200050, CPAR2_200060, CPAR2_200070, CPAR2_200080, CPAR2_200090, CPAR2_200100, CPAR2_200120, CPAR2_200140, CPAR2_200160, CPAR2_200170, CPAR2_200230, CPAR2_200270, CPAR2_200280, CPAR2_200290, CPAR2_200300, CPAR2_200310, CPAR2_200320, CPAR2_200330, CPAR2_200360, PGA1, CPAR2_200390, CPAR2_200400, CPAR2_200410,
CPAR2_200470, CPAR2_200500, CPAR2_200520, CPAR2_200560, CPAR2_200580, CPAR2_200590, CPAR2_200610, CPAR2_200670, CPAR2_200750, CPAR2_200780, CPAR2_200800, CPAR2_200850, CPAR2_200860, CPAR2_200930, CPAR2_200950, CPAR2_200970, CPAR2_201010, CPAR2_201060, CPAR2_201090, CPAR2_201100, CPAR2_201160, CPAR2_201250, CPAR2_201320, CPAR2_201340, CPAR2_201360,
CPAR2_201370, CPAR2_201440, CPAR2_201470, ERG2, CPAR2_201550, CPAR2_201570, CPAR2_201580, CPAR2_201590, CPAR2_201650, CPAR2_201720, CPAR2_201770, CPAR2_201820, CPAR2_201840, CPAR2_201880, CPAR2_201890, CPAR2_201900, CPAR2_201920, CPAR2_201970, CPAR2_201980, CPAR2_202010, CPAR2_202020, CPAR2_202030, CPAR2_202040, CPAR2_202080, CPAR2_202090,
CPAR2_202200, CPAR2_202210, CPAR2_202240, CPAR2_202330, CPAR2_202500, CPAR2_202510, CPAR2_202550, CPAR2_202600, CPAR2_202630, CPAR2_202650, CPAR2_202670, CPAR2_202680, CPAR2_202760, CPAR2_202870, CPAR2_202880, CPAR2_202890, CPAR2_202900, CPAR2_202990, CPAR2_203000, CPAR2_203030, CPAR2_203050, CPAR2_203060, CPAR2_203120, CPAR2_203190, CPAR2_203220,
CPAR2_203230, CPAR2_203260, CPAR2_203310, CPAR2_203330, CPAR2_203370, CPAR2_203420, CPAR2_203440, CPAR2_203450, CPAR2_203480, GND1, CPAR2_203530, CPAR2_203600, CPAR2_203690, CPAR2_203700, CPAR2_203710, CPAR2_203800, CPAR2_203840, CPAR2_203880, CPAR2_203940, CPAR2_204010, CPAR2_204020, CPAR2_204030, CPAR2_204040, CPAR2_204060, CPAR2_204080,
CPAR2_204090, CPAR2_204120, CPAR2_204130, CPAR2_204140, CPAR2_204190, CPAR2_204230, CPAR2_204240, CPAR2_204260, CPAR2_204330, CPAR2_204400, CPAR2_204470, CPAR2_204510, CPAR2_204610, CPAR2_204690, CPAR2_204700, CPAR2_204710, CPAR2_204730, CPAR2_204740, CPAR2_204750, CPAR2_204760, CPAR2_204770, CPAR2_204810, CPAR2_204860, CPAR2_204910, CPAR2_204930,
CPAR2_204960, CPAR2_204990, CPAR2_205020, CPAR2_205030, CPAR2_205040, CPAR2_205060, CPAR2_205080, CPAR2_205100, CPAR2_205290, CPAR2_205300, CPAR2_205320, CPAR2_205370, CPAR2_205380, CPAR2_205390, CPAR2_205400, CPAR2_205430, CPAR2_205490, CPAR2_205520, CPAR2_205570, CPAR2_205600, CPAR2_205630, CPAR2_205710, CPAR2_205840, CPAR2_205860, CPAR2_205875,
CPAR2_205880, CPAR2_205900, CPAR2_206020, CPAR2_206070, CPAR2_206080, CPAR2_206090, CPAR2_206140, CPAR2_206160, CPAR2_206280, CPAR2_206290, CPAR2_206440, CPAR2_206530, CPAR2_206540, CPAR2_206550, CPAR2_206570, CPAR2_206620, CPAR2_206630, CPAR2_206680, CPAR2_206690, CPAR2_206780, CPAR2_206790, CPAR2_206860, CPAR2_206960, CPAR2_207000, CPAR2_207050,
CPAR2_207160, CPAR2_207190, CPAR2_207210, CPAR2_207230, CPAR2_207310, CPAR2_207320, CPAR2_207390, CPAR2_207460, CPAR2_207530, CPAR2_207550, CPAR2_207720, CPAR2_207750, CPAR2_207760, CPAR2_207790, CPAR2_207860, CPAR2_207880, CPAR2_207900, CPAR2_207910, CPAR2_207940, CPAR2_207980, CPAR2_207990, CPAR2_208100, CPAR2_208130, CPAR2_208200, CPAR2_208270,
CPAR2_208310, CPAR2_208340, CPAR2_208360, CPAR2_208400, CPAR2_208450, CPAR2_208460, CPAR2_208470, CPAR2_208480, CPAR2_208530, CPAR2_208580, CPAR2_208610, CPAR2_208640, CPAR2_208650, CPAR2_208660, CPAR2_208740, CPAR2_208800, CPAR2_208810, CPAR2_208850, CPAR2_208880, CPAR2_208930, CPAR2_208970, CPAR2_209000, CPAR2_209050, CPAR2_209090, CPAR2_209120,
CPAR2_209130, CPAR2_209170, CPAR2_209180, CPAR2_209190, CPAR2_209200, CPAR2_209220, CPAR2_209230, CPAR2_209240, CPAR2_209250, CPAR2_209290, CPAR2_209300, CPAR2_209330, CPAR2_209360, CPAR2_209370, CPAR2_209380, CPAR2_209410, CPAR2_209420, CPAR2_209460, CPAR2_209510, CPAR2_209530, CPAR2_209540, CPAR2_209550, CPAR2_209610, CPAR2_209630, CPAR2_209670,
CPAR2_209730, CPAR2_209740, CPAR2_209770, CPAR2_209870, CPAR2_209880, CPAR2_209910, CPAR2_209920, CPAR2_209980, CPAR2_209990, CPAR2_210030, CPAR2_210060, CPAR2_210180, CPAR2_210220, CPAR2_210240, CPAR2_210330, CPAR2_210345, CPAR2_210380, CPAR2_210450, CPAR2_210460, CPAR2_210470, CPAR2_210480, CPAR2_210500, CPAR2_210540, CPAR2_210640, CPAR2_210660,
CPAR2_210680, CPAR2_210700, CPAR2_210750, CPAR2_210760, CPAR2_210770, CPAR2_210790, CPAR2_210870, CPAR2_210900, CPAR2_210940, CPAR2_210970, CPAR2_211070, CPAR2_211210, CPAR2_211220, CPAR2_211230, CPAR2_211290, CPAR2_211300, CPAR2_211310, CPAR2_211330, CPAR2_211390, CPAR2_211510, CPAR2_211570, CPAR2_211580, CPAR2_211600, IDH2, CPAR2_211620,
CPAR2_211690, CPAR2_211700, CPAR2_211730, CPAR2_211780, CPAR2_211800, CPAR2_211810, CPAR2_211900, CPAR2_211930, CPAR2_212110, CPAR2_212120, CPAR2_212140, CPAR2_212150, CPAR2_212160, CPAR2_212170, CPAR2_212320, CPAR2_212360, CPAR2_212380, CPAR2_212390, CPAR2_212420, CPAR2_212450, CPAR2_212520, CPAR2_212540, CPAR2_212560, CPAR2_212680, CPAR2_212710,
CPAR2_212720, CPAR2_212730, CPAR2_212800, CPAR2_212810, CPAR2_212850, CPAR2_212860, CPAR2_212880, CPAR2_212960, CPAR2_213070, SOD4, CPAR2_213170, CPAR2_213220, CPAR2_213250, CPAR2_213260, CPAR2_213300, CPAR2_213340, CPAR2_213410, CPAR2_213510, CPAR2_213580, CPAR2_213600, CPAR2_213610, CPAR2_213620, CPAR2_213660, CPAR2_213670, CPAR2_213720,
CPAR2_213730, CPAR2_213910, CPAR2_213960, CPAR2_214030, CPAR2_214050, CPAR2_214060, CPAR2_214100, CPAR2_300030, CPAR2_300070, CPAR2_300080, CPAR2_300090, CPAR2_300140, CPAR2_300150, CPAR2_300160, CPAR2_300190, CPAR2_300220, CPAR2_300230, CPAR2_300240, CPAR2_300250, CPAR2_300270, CPAR2_300340, CPAR2_300360, CPAR2_300400, CPAR2_300430, CPAR2_300450,
CPAR2_300510, CPAR2_300550, CPAR2_300570, CPAR2_300580, CPAR2_300620, CPAR2_300630, CPAR2_300660, CPAR2_300720, CPAR2_300800, CPAR2_300870, CPAR2_300910, CPAR2_300920, CPAR2_300960, CPAR2_300990, CPAR2_301010, CPAR2_301050, CPAR2_301110, CPAR2_301130, CPAR2_301250, CPAR2_301260, CPAR2_301370, CPAR2_301400, CPAR2_301410, CPAR2_301420, CPAR2_301430,
CPAR2_301500, CPAR2_301510, SSR1, CPAR2_301570, CPAR2_301580, CPAR2_301600, CPAR2_301610, CPAR2_301660, CPAR2_301680, CPAR2_301720, CPAR2_301830, CPAR2_301840, CPAR2_301870, CPAR2_301940, CPAR2_301950, CPAR2_301960, CPAR2_302040, CPAR2_302050, CPAR2_302090, CPAR2_302110, CPAR2_302150, CPAR2_302200, CPAR2_302280, CPAR2_302300, CPAR2_302330,
CPAR2_302400, CPAR2_302420, CPAR2_302440, CPAR2_302470, CPAR2_302500, CPAR2_302620, CPAR2_302680, CPAR2_302710, CPAR2_302850, CPAR2_302930, CPAR2_302990, CPAR2_303000, CPAR2_303060, CPAR2_303070, CPAR2_303080, CPAR2_303100, CPAR2_303180, CPAR2_303300, CPAR2_303320, CPAR2_303330, CPAR2_303340, CPAR2_303400, CPAR2_303460, CPAR2_303490, CPAR2_303530,
CPAR2_303560, CPAR2_303640, CPAR2_303650, CPAR2_303660, CPAR2_303670, CPAR2_303790, CPAR2_303800, CPAR2_303830, CPAR2_303840, CPAR2_303850, CPAR2_303890, CPAR2_303910, CPAR2_303960, CPAR2_303970, CPAR2_304060, CPAR2_304070, CPAR2_304080, CPAR2_304090, CPAR2_304100, CPAR2_304120, CPAR2_304190, CPAR2_304260, CPAR2_304320, CPAR2_304350, CDR1B,
CPAR2_400040, CPAR2_400095, CPAR2_400110, CPAR2_400120, CPAR2_400130, CPAR2_400260, CPAR2_400290, CPAR2_400300, CPAR2_400310, CPAR2_400320, CPAR2_400360, CPAR2_400410, CPAR2_400420, CPAR2_400430, CPAR2_400450, CPAR2_400480, CPAR2_400490, CPAR2_400510, CPAR2_400550, CPAR2_400600, CPAR2_400650, CPAR2_400730, CPAR2_400800, CRH11, CPAR2_400890,
PGA53, CPAR2_400960, CPAR2_400970, CPAR2_400980, CPAR2_400990, CPAR2_401000, CPAR2_401030, CPAR2_401050, CPAR2_401140, CPAR2_401170, CPAR2_401210, CPAR2_401220, CPAR2_401230, CPAR2_401240, CPAR2_401320, CPAR2_401370, CPAR2_401420, CPAR2_401430, CPAR2_401460, CPAR2_401530, CPAR2_401560, CPAR2_401580, CPAR2_401590, CPAR2_401630, CPAR2_401640,
CPAR2_401720, CPAR2_401730, CPAR2_401740, CPAR2_401750, CPAR2_401760, CPAR2_401780, CPAR2_401810, CPAR2_401880, CPAR2_401900, CPAR2_401910, CPAR2_401960, CPAR2_402020, CPAR2_402070, CPAR2_402100, CPAR2_402110, CPAR2_402120, CPAR2_402170, CPAR2_402190, CPAR2_402200, CPAR2_402280, CPAR2_402360, CPAR2_402440, CPAR2_402530, CPAR2_402540, CPAR2_402550,
CPAR2_402590, CPAR2_402600, CPAR2_402610, CPAR2_402620, CPAR2_402630, CPAR2_402640, CPAR2_402820, CPAR2_402830, CPAR2_402870, CPAR2_402920, CPAR2_402930, CPAR2_402940, CPAR2_402960, CPAR2_403050, CPAR2_403090, CPAR2_403120, CPAR2_403130, CPAR2_403160, CPAR2_403280, CPAR2_403320, CPAR2_403360, CPAR2_403380, CPAR2_403440, CPAR2_403450, CPAR2_403480,
CPAR2_403590, CPAR2_403630, CPAR2_403670, CPAR2_403690, CPAR2_403720, CPAR2_403730, CPAR2_403750, CPAR2_403770, CPAR2_403790, CPAR2_403830, CPAR2_403850, CPAR2_403860, CPAR2_403930, CPAR2_403940, CPAR2_404010, CPAR2_404070, CPAR2_404110, CPAR2_404220, CPAR2_404260, CPAR2_404270, CPAR2_404340, CPAR2_404380, CPAR2_404430, CPAR2_404450, CPAR2_404480,
CPAR2_404530, CPAR2_404540, CPAR2_404570, CPAR2_404590, CPAR2_404610, CPAR2_404620, CPAR2_404640, CPAR2_404650, CPAR2_404670, CPAR2_404700, CPAR2_404750, CPAR2_404760, CPAR2_404840, CPAR2_404850, CPAR2_404890, CPAR2_404900, CPAR2_405000, ERG6, CPAR2_405020, CPAR2_405040, CPAR2_405140, CPAR2_405170, CPAR2_405180, CPAR2_405220, CPAR2_405310,
CPAR2_405330, CPAR2_405350, CPAR2_405360, CPAR2_405560, CPAR2_405570, CPAR2_405610, CPAR2_405640, CPAR2_405670, CPAR2_405740, CPAR2_405900, CPAR2_405910, CPAR2_405920, CPAR2_405930, CPAR2_405960, CPAR2_405980, CPAR2_406020, CPAR2_406030, CPAR2_406050, CPAR2_406060, CPAR2_406080, CPAR2_406090, CPAR2_406100, CPAR2_406110, CPAR2_406120, CPAR2_406130,
CPAR2_406140, CPAR2_406380, CPAR2_406490, CPAR2_406530, CPAR2_406560, CPAR2_406600, CPAR2_406720, ERG9, CPAR2_406810, CPAR2_406820, CPAR2_406830, CPAR2_406860, CPAR2_406890, CPAR2_406910, CPAR2_406920, CPAR2_406960, CPAR2_406970, CPAR2_407000, CPAR2_407020, CPAR2_407040, CPAR2_407090, CPAR2_407150, CPAR2_407160, CPAR2_407180, CPAR2_407340,
CPAR2_407370, CPAR2_407400, CPAR2_407550, CPAR2_407570, CPAR2_407620, CPAR2_407700, CPAR2_407710, CPAR2_407750, CPAR2_407760, CPAR2_407770, CPAR2_407780, CPAR2_407850, CPAR2_407870, CPAR2_407890, CPAR2_407900, CPAR2_407920, CPAR2_500030, CPAR2_500070, CPAR2_500090, CPAR2_500160, CPAR2_500180, CPAR2_500190, CPAR2_500300, CPAR2_500320, CPAR2_500350,
CPAR2_500380, CPAR2_500440, CPAR2_500480, CPAR2_500530, CPAR2_500600, CPAR2_500620, CPAR2_500650, CPAR2_500680.1, CPAR2_500690, CPAR2_500720, CPAR2_500780, CPAR2_500900, SAP10, CPAR2_500930, CPAR2_500940, CPAR2_500950, CPAR2_500980, CPAR2_500990, CPAR2_501030, CPAR2_501050, CPAR2_501070, CPAR2_501080, CPAR2_501130, CPAR2_501240, CPAR2_501260,
CPAR2_501270, CPAR2_501300, CPAR2_501330, CPAR2_501340, CPAR2_501370, CPAR2_501420, CPAR2_501480, CPAR2_501590, CPAR2_501600, CPAR2_501630, CPAR2_501660, CPAR2_501670, CPAR2_501680, CPAR2_501690, CPAR2_501820, CPAR2_501830, CPAR2_501840, CPAR2_501850, CPAR2_501860, CPAR2_501880, CPAR2_501930, CPAR2_501940, CPAR2_501950, CPAR2_501960, CPAR2_501980,
CPAR2_502010, CPAR2_502030, CPAR2_502040, CPAR2_502060, CPAR2_502070, CPAR2_502080, CPAR2_502110, CHT22, CHT21, CPAR2_502200, CPAR2_502210, CPAR2_502240, CPAR2_502250, CPAR2_502270, CPAR2_502330, CPAR2_502350, CPAR2_502420, CPAR2_502440, CPAR2_502480, CPAR2_502530, CPAR2_502630, CPAR2_502660, CPAR2_502690, CPAR2_502700, CPAR2_502740,
CPAR2_502750, CPAR2_502860, CPAR2_502910, CPAR2_502940, ERG4, CPAR2_502990, CPAR2_503010, CPAR2_503120, CPAR2_503180, UTR2, CPAR2_503290, CPAR2_503300, CPAR2_503320, CPAR2_503360, CPAR2_503440, CPAR2_503450, CPAR2_503495, CPAR2_503510, CPAR2_503550, CPAR2_503560, CPAR2_503570, CPAR2_503630, CPAR2_503640, TOS1, CPAR2_503660,
CPAR2_503710, CPAR2_503720, CPAR2_503730, CPAR2_503740, CPAR2_503760, CPAR2_503770, CPAR2_503790, CPAR2_503820, CPAR2_503940, CPAR2_503970, CPAR2_503990, CPAR2_504020, CPAR2_504070, CPAR2_504100, CPAR2_504120, CPAR2_504160, CPAR2_504170, CPAR2_504200, CPAR2_600050, CPAR2_600130, CPAR2_600210, CPAR2_600290, CPAR2_600350, CPAR2_600370, CPAR2_600400,
CPAR2_600420, HYR31, CPAR2_600580, CPAR2_600590, CPAR2_600600, CPAR2_600640, CPAR2_600690, CPAR2_600730, CPAR2_601010, CPAR2_601110, CPAR2_601130, CPAR2_601150, CPAR2_601160, CPAR2_601220, CPAR2_601230, CPAR2_601260, CPAR2_601270, CPAR2_601280, CPAR2_601290, CPAR2_601310, CPAR2_601330, CPAR2_601420, CPAR2_601510, CPAR2_601520, CPAR2_601530,
CPAR2_601540, CPAR2_601550, CPAR2_601670, CPAR2_601680, CPAR2_601690, CPAR2_601750, CPAR2_601790, CPAR2_601800, CPAR2_601840, CPAR2_601850, CPAR2_601950, CPAR2_602020, CPAR2_602030, CPAR2_602040, CPAR2_602060, CPAR2_602130, CPAR2_602160, CPAR2_602170, CPAR2_602180, CPAR2_602250, CPAR2_602260, CPAR2_602280, CPAR2_602300, CPAR2_602330, CPAR2_602480,
CPAR2_602580, CPAR2_602820, CPAR2_602880, CPAR2_602900, CPAR2_602950, CPAR2_602960, CPAR2_602990, CPAR2_603000, CPAR2_603070, CPAR2_603250, CPAR2_603270, CPAR2_603290, CPAR2_603375, CPAR2_603380, CPAR2_603390, CPAR2_603400, CPAR2_603490, CPAR2_603550, CPAR2_603570, CPAR2_603590, CPAR2_603630, CPAR2_603660, CPAR2_603700, CPAR2_603760, CPAR2_700060,
CPAR2_700120, CPAR2_700140, CPAR2_700210, CPAR2_700250, CPAR2_700340, CPAR2_700360, CPAR2_700370, CPAR2_700380, CPAR2_700410, CPAR2_700440, CPAR2_700480, CPAR2_700510, CPAR2_700560, CPAR2_700580, CPAR2_700590, CPAR2_700650, CPAR2_700660, CPAR2_700720, CPAR2_700730, CPAR2_700770, CPAR2_700780, CPAR2_700800, CPAR2_700840, CPAR2_700950, CPAR2_700960,
CPAR2_700990, CPAR2_701000, CPAR2_701060, CPAR2_701080, CPAR2_701090, CPAR2_701120, CPAR2_701130, CPAR2_701150, CPAR2_701170, CPAR2_701190, CPAR2_701200, CPAR2_701300, CPAR2_701320, CPAR2_701340, CPAR2_701350, CPAR2_701370, CPAR2_701400, CPAR2_701410, CPAR2_701420, CPAR2_701430, CPAR2_701480, CPAR2_701500, CPAR2_701530, CPAR2_701540, CPAR2_701630,
CPAR2_701640, CPAR2_701710, CPAR2_701780, CPAR2_701790, CPAR2_701800, CPAR2_701820, CPAR2_701870, CPAR2_701880, CPAR2_701890, CPAR2_701920, CPAR2_701930, CPAR2_701940, CPAR2_701960, CPAR2_702000, CPAR2_702070, CPAR2_702110, CPAR2_702120, CPAR2_702130, CPAR2_702150, CPAR2_702160, CPAR2_702190, CPAR2_702200, CPAR2_702220, CPAR2_702260, CPAR2_702280,
CPAR2_702290, CPAR2_702320, CPAR2_702360, CPAR2_702370, CPAR2_702390, CPAR2_702410, CPAR2_702440, CPAR2_702450, CPAR2_702460, CPAR2_702470, CPAR2_702500, CPAR2_702520, CPAR2_702530, CPAR2_702560, CPAR2_702620, CPAR2_702670, CPAR2_702680, CPAR2_702690, CPAR2_702700, CPAR2_702710, CPAR2_702740, CPAR2_702750, CPAR2_702890, CPAR2_702950, CPAR2_703020,
CPAR2_703030, CPAR2_703070, CPAR2_703100, CPAR2_703150, CPAR2_703210, CPAR2_703280, CPAR2_703320, CPAR2_703440, CPAR2_703460, CPAR2_703480, CPAR2_703520, CPAR2_703540, CPAR2_703650, CPAR2_703670, CPAR2_703700, CPAR2_703710, CPAR2_703720, CPAR2_703740, CPAR2_703770, CPAR2_703790, CPAR2_703850, CPAR2_703860, CPAR2_703900, CPAR2_703930, CPAR2_703940,
CPAR2_703960, CPAR2_703970, CPAR2_703980, CPAR2_704050, CPAR2_704060, CPAR2_704090, CPAR2_704140, CPAR2_704150, CPAR2_704170, CPAR2_704200, CPAR2_704230, CPAR2_704260, CPAR2_800030, CPAR2_800090, CPAR2_800150, CPAR2_800200, CPAR2_800240, CPAR2_800270, CPAR2_800380, CPAR2_800400, CPAR2_800420, CPAR2_800430, CPAR2_800450, CPAR2_800480, CPAR2_800580,
CPAR2_800590, CPAR2_800640, CPAR2_800650, CPAR2_800670, CPAR2_800690, CPAR2_800730, CPAR2_800740, CPAR2_800760, CPAR2_800770, CPAR2_800800, CPAR2_800850, CPAR2_800900, CPAR2_800920, CPAR2_800940, CPAR2_800950, CPAR2_801010, CPAR2_801080, CPAR2_801110, CPAR2_801130, CPAR2_801160, CPAR2_801170, CPAR2_801190, CPAR2_801230, CPAR2_801330, CPAR2_801350,
CPAR2_801360, CPAR2_801420, CPAR2_801440, CPAR2_801520, CPAR2_801600, CPAR2_801610, CPAR2_801630, CPAR2_801680, CPAR2_801760, CPAR2_801790, CPAR2_801800, CPAR2_801840, FAD3, CPAR2_801900, CPAR2_801980, CPAR2_801990, CPAR2_802000, CPAR2_802130, CPAR2_802160, CPAR2_802200, CPAR2_802260, CPAR2_802280, CPAR2_802320, CPAR2_802330, CPAR2_802380,
CPAR2_802450, CPAR2_802520, CPAR2_802570, CPAR2_802620, CPAR2_802640, CPAR2_802680, CPAR2_802740, CPAR2_802850, CPAR2_802860, CPAR2_802920, CPAR2_802940, CPAR2_802970, CPAR2_803040, CPAR2_803070, CPAR2_803080, CPAR2_803120, CPAR2_803140, CPAR2_803190, CPAR2_803200, CPAR2_803220, CPAR2_803260, CPAR2_803310, CPAR2_803350, CPAR2_803380, CPAR2_803400,
CPAR2_803410, CPAR2_803420, CPAR2_803470, CPAR2_803550, CPAR2_803570, CPAR2_803590, CPAR2_803610, CPAR2_803620, CPAR2_803630, CPAR2_803650, CPAR2_803660, CPAR2_803680, CPAR2_803720, CPAR2_803750, CPAR2_803770, CPAR2_803780, CPAR2_803880, CPAR2_803910, CPAR2_803920, CPAR2_803950, CPAR2_803970, CPAR2_804130, CPAR2_804190, CPAR2_804260, CPAR2_804360,
